Organism: Homo sapiens
Source: Exocarta, tissue

Members (1448):
1. 2, A1BG, A2ML1, AAAS, AAR2, AARSD1, AASDHPPT, ABCB1, ABCB11, ABCB4, ABCB6, ABCC11, ABCC9, ABHD14B, ABI1, ABT1, ACAT1, ACE, ACE2, ACLY, ACO1, ACOT11, ACOT7, ACP1, ACP2, ACP3, ACSL4, ACSL6, ACSM1, ACTA1, ACTA2, ACTB, ACTBL2, ACTC1, ACTG1, ACTG2, ACTN1, ACTN4, ACTR1A, ACTR2, ACTR3, ACTR8, ACY1, ACY3, ADCY1, ADGRV1, ADH5, ADH6, ADIRF, AFDN
2. AGBL3, AHCTF1, AHCY, AHNAK, AHSA1, AHSG, AIF1L, AK1, AKR1A1, AKR1B1, AKR7A2, AKR7A3, ALAD, ALB, ALCAM, ALDH1A1, ALDH1L1, ALDH2, ALDH3B1, ALDH8A1, ALDH9A1, ALDOA, ALDOB, ALDOC, ALK, ALOX12, ALPL, ALYREF, AMBP, AMN, AMN1, AMY2A, AMY2B, ANGPTL2, ANGPTL7, ANKFY1, ANKRD24, ANKRD26, ANKRD36, ANO6, ANPEP, ANXA1, ANXA11, ANXA13, ANXA2, ANXA3, ANXA4, ANXA5, ANXA6, ANXA7
3. AOC1, AOX1, AP1M1, AP2M1, AP4M1, APAF1, APCS, APEH, APOA1, APOA2, APOA4, APOD, APOE, APPL1, APPL2, APRT, AQP1, AQP2, ARF1, ARF3, ARF4, ARF5, ARF6, ARFIP1, ARHGAP1, ARHGDIA, ARHGDIB, ARHGEF12, ARHGEF6, ARL15, ARL3, ARL6, ARL8A, ARL8B, ARMC3, ARMC5, ARMC9, ARPC1A, ARPC2, ARPC3, ARPC4, ARPC5, ARPC5L, ARRDC1, ARRDC3, ARSF, ARSL, ASAH1, ASH1L, ASL
4. ASS1, ATAD2, ATIC, ATP1A1, ATP1A3, ATP1B1, ATP4A, ATP5F1A, ATP5F1B, ATP6AP1, ATP6AP2, ATP6V0A1, ATP6V0A4, ATP6V0C, ATP6V0D1, ATP6V0D2, ATP6V1A, ATP6V1B1, ATP6V1B2, ATP6V1C1, ATP6V1C2, ATP6V1D, ATP6V1E1, ATP6V1F, ATP6V1G1, ATP6V1H, ATP7A, ATRN, AZGP1, AZU1, B2M, B4GALT1, BAG1, BAIAP2, BAIAP2L1, BASP1, BAZ1B, BBOX1, BCAM, BCL2L12, BCR, BDH2, BEND7, BGN, BHMT, BHMT2, BLMH, BLVRA, BLVRB, BPI
5. BPIFB1, BROX, BSG, BST2, BTG2, C10orf90, C11orf52, C11orf54, C16orf87, C16orf89, C19orf18, C2orf74, C3, C4A, C4B, C5, C9, CA2, CA4, CAB39, CAB39L, CACNA2D1, CALB1, CALM1, CALM2, CALM3, CALML3, CALR, CAMK4, CAMP, CAND1, CAP1, CAPG, CAPN1, CAPN2, CAPN5, CAPN7, CAPS, CAPS2, CAPZA1, CAPZA2, CAPZB, CASTOR1, CBR1, CBR3, CBX8, CC2D1A, CCDC158, CCDC171, CCDC175
6. CCDC33, CCDC88B, CCT2, CCT3, CCT5, CCT6A, CCT8, CD14, CD24, CD274, CD2AP, CD36, CD38, CD44, CD55, CD59, CD63, CD81, CD9, CDC25B, CDC42, CDC42BPA, CDC42BPB, CDH23, CDHR2, CDHR5, CDK1, CDK5RAP2, CEACAM5, CEMIP2, CEP250, CETP, CFAP20, CFAP58, CFAP70, CFD, CFH, CFHR3, CFI, CFL1, CFL2, CHCHD3, CHMP1A, CHMP1B, CHMP2A, CHMP2B, CHMP3, CHMP4B, CHMP4C, CHMP5
7. CHMP6, CHP1, CIB1, CKAP4, CKB, CLDN18, CLIC1, CLIC3, CLIC4, CLIC5, CLIC6, CLPX, CLRN3, CLTC, CLTRN, CLU, CLVS2, CMBL, CMPK1, CNDP2, CNKSR2, CNP, CNTLN, CNTN5, COASY, COBLL1, COL11A1, COL15A1, COL16A1, COL18A1, COL21A1, COL6A1, COL6A3, COLEC12, COMT, COPS8, COTL1, CP, CPM, CPN2, CPNE1, CPNE3, CPNE5, CPNE8, CPVL, CR1, CRABP2, CRB2, CRB3, CREB5
8. CRK, CRNN, CROCC, CRTC2, CRYAB, CRYL1, CRYM, CRYZ, CSE1L, CSK, CSRP1, CST3, CSTB, CTDSPL, CTH, CTNS, CTSA, CTSC, CTSD, CTSG, CUBN, CUL3, CUL4B, CUTA, CUX2, CYBRD1, CYFIP2, CYP2D6, CYRIB, CYSRT1, CYSTM1, DBI, DBNL, DCD, DCLK1, DCTN2, DCXR, DDAH1, DDAH2, DDB1, DDC, DDT, DDX19A, DDX19B, DDX3X, DDX5, DDX60, DEFA1B, DEFA3, DHX34
9. DLC1, DLD, DNAAF10, DNAH8, DNAI3, DNAJA1, DNAJA2, DNAJB1, DNAJC10, DNAJC13, DNAJC19, DNAJC7, DNM2, DNPH1, DOCK9, DOP1B, DPEP1, DPP4, DPYS, DSC2, DSG3, DSN1, DSP, DSTN, DUSP26, DYNC1H1, DYNC2H1, DYSF, ECE1, EEA1, EEF1A1, EEF1A2, EEF2, EFEMP1, EFNB1, EGF, EHD1, EHD2, EHD3, EHD4, EHHADH, EIF2A, EIF3H, EIF4H, EIF5A, EIF6, ELANE, EME2, EML3, EML5
10. ENGASE, ENO1, ENO3, ENPEP, ENPP3, ENPP4, ENPP6, EPB41L2, EPCAM, EPHX2, EPN3, EPPK1, EPS8, EPS8L1, EPS8L2, ERMN, ESD, EVPL, EYS, EZR, F11, F2, FABP1, FABP3, FAH, FAM151A, FAM178B, FAM184A, FAM209A, FAM20C, FANCM, FASN, FAT1, FBL, FBP1, FBP2, FCGBP, FCN2, FGA, FGFR3, FGG, FGL2, FHAD1, FHL5, FIGNL1, FKBP4, FKBP5, FLNA, FLNB, FLOT1
11. FLOT2, FMN1, FMNL1, FN1, FOLH1, FOLR1, FRK, FTCD, FTH1, FTL, FUCA1, FUS, FUZ, FXYD2, FYN, G6PD, GAA, GABRB2, GALK1, GALM, GANAB, GAPDH, GAPDHS, GATD1, GBE1, GCA, GDF2, GDI1, GDI2, GDPD3, GEMIN4, GET3, GFRA1, GFUS, GGACT, GGCT, GGH, GGT1, GGTLC1, GGTLC2, GHITM, GIPC1, GIPC2, GK2, GLB1, GLG1, GLIPR2, GLO1, GLUL, GM2A
12. GNA11, GNA13, GNA14, GNAI1, GNAI2, GNAI3, GNAL, GNAO1, GNAQ, GNAS, GNAT1, GNAT2, GNAT3, GNB1, GNB2, GNB3, GNB4, GNG12, GNG5, GNG7, GNPDA1, GOLGA3, GOLGA7, GOLM1, GORAB, GOT1, GPC4, GPD1, GPI, GPM6A, GPR155, GPRASP3, GPRC5A, GPRC5B, GPRC5C, GPT, GPX4, GRB2, GRHPR, GRID1, GRIP2, GSE1, GSN, GSR, GSS, GSTA1, GSTA2, GSTA3, GSTA5, GSTCD
13. GSTM2, GSTM3, GSTM5, GSTO1, GSTO2, GSTP1, GUSB, H1-8, H2AC21, H2BC18, H2BC5, H2BC7, H3-4, H4C4, HAUS5, HBA2, HBB, HBD, HBE1, HBG1, HBG2, HBS1L, HDHD2, HEBP1, HEBP2, HECTD4, HGD, HGS, HINT1, HLA-A, HLA-B, HLA-C, HLA-DRA, HLA-E, HNMT, HNRNPL, HP, HPD, HPGD, HPR, HPX, HRAS, HRG, HSP90AA1, HSP90AB1, HSPA12A, HSPA13, HSPA1A, HSPA1B, HSPA1L
14. HSPA2, HSPA4, HSPA5, HSPA6, HSPA8, HSPB1, HSPD1, HSPG2, HUWE1, ICAM1, IDH1, IGF2R, IGFALS, IGHA1, IGHA2, IGHG2, IKZF5, IL17RC, IL1RN, IQCG, IQGAP1, IQGAP2, IRF6, IST1, ITGA1, ITGA3, ITGA6, ITGAV, ITGB1, ITGB8, ITIH4, ITLN1, ITM2B, ITM2C, ITPR2, ITSN1, ITSN2, JADE2, JCHAIN, JUP, KALRN, KCNG2, KCNT1, KHK, KIF12, KIF18B, KIF21A, KIF3A, KIF3B, KIF6
15. KIF9, KIFC3, KL, KLHL22, KLK1, KMT2D, KNG1, KPNB1, KPRP, KRAS, KRT1, KRT10, KRT12, KRT13, KRT14, KRT15, KRT17, KRT19, KRT2, KRT24, KRT28, KRT31, KRT33B, KRT36, KRT37, KRT38, KRT6B, KRT77, KRT9, LAMA3, LAMA5, LAMC1, LAMP1, LAMP2, LAMTOR1, LAMTOR3, LANCL1, LAP3, LBP, LCN2, LCP1, LDHA, LDHB, LGALS1, LGALS3, LGALS3BP, LMAN2, LRG1, LRP2, LRRC15
16. LRRC57, LRRC75A, LRRC8E, LRRFIP1, LRRK2, LSR, LTA4H, LY9, LYPLA1, LYPLA2, LYZ, MAGI3, MAL2, MAN1A1, MAN2A1, MAP2, MAP3K19, MARCKS, MASP2, MBD5, MCF2L2, MDH1, MDH2, MEGF8, MELTF, MFGE8, MGAM, MGRN1, MID2, MIER3, MIF, MINK1, MITD1, MLLT3, MME, MMP24, MMP25, MMRN2, MNDA, MOB1A, MOB1B, MOGS, MPO, MPPE1, MPST, MRI1, MSN, MSRA, MTAP, MTCL2
17. MTHFD1, MTUS2, MUC1, MUC6, MVB12A, MVB12B, MVP, MXRA5, MXRA8, MYH13, MYH14, MYH3, MYH9, MYO15A, MYO1B, MYO1C, MYO1D, MYO5A, MYO5B, MYO6, MYOF, MYOZ2, N4BP2L2, NAA16, NAA50, NAGK, NAGLU, NAPA, NAPEPLD, NAPG, NAPRT, NAPSA, NARS1, NAV1, NCCRP1, NCKAP1, NCSTN, NDE1, NDRG1, NDRG3, NEB, NEBL, NELFB, NELFE, NES, NFATC4, NHERF1, NHERF2, NIBAN2, NID1
18. NIPBL, NIT2, NKX6-1, NME2, NMT2, NOD1, NONO, NOX3, NPC1, NPEPPS, NPHS1, NPHS2, NPM1, NQO2, NRAS, NRF1, NSD2, NT5C, NT5E, NUDT5, NUMA1, NUP42, NUTF2, OLA1, OLFM4, OR11L1, OR2A4, ORM1, OSBPL1A, OTUB1, OTUD7B, OXSR1, P2RX4, P3H1, P4HB, PACSIN2, PACSIN3, PADI2, PAFAH1B1, PAFAH1B2, PALS1, PARD3, PARD6B, PARK7, PARP4, PATJ, PBLD, PCBD1, PCBP1, PCF11
19. PCID2, PCK1, PCYOX1, PDCD10, PDCD2, PDCD6, PDCD6IP, PDE1C, PDE4DIP, PDE8A, PDXK, PDZK1, PDZK1IP1, PEBP1, PEF1, PEPD, PFKL, PFN1, PFN2, PGAM1, PGAM2, PGAM4, PGD, PGK1, PGK2, PGLS, PGLYRP1, PGM1, PHGDH, PHLDB1, PHLDB2, PHPT1, PI4KB, PIGR, PIK3C2A, PIK3C2B, PIP, PIP4K2C, PITPNM1, PKD1, PKD1L3, PKD2, PKHD1, PKLR, PKM, PLCD1, PLD3, PLEKHA1, PLEKHA4, PLEKHA7
20. PLIN2, PLOD1, PLOD3, PLPP1, PLRG1, PLS1, PLS3, PLSCR1, PLVAP, PM20D1, PMFBP1, PMVK, PNP, PNPLA6, PODXL, POLR3E, POTEB2, POTEB3, POTEE, POTEF, POTEI, POTEJ, PPFIA2, PPIA, PPIB, PPL, PPP1CA, PPP1CB, PPP1R7, PRCP, PRDX1, PRDX2, PRDX5, PRDX6, PRKAR2A, PRKCA, PRKCD, PRKCH, PRKCI, PRKCZ, PRKRIP1, PRNP, PROM1, PROM2, PROZ, PRR14L, PRRC2A, PRSS8, PRTN3, PRXL2B
21. PSAP, PSAT1, PSCA, PSMA1, PSMA2, PSMA3, PSMA4, PSMA5, PSMB1, PSMB2, PSMB3, PSMB5, PSMB6, PSMC5, PSMC6, PSMD12, PSMD3, PSME2, PTBP1, PTER, PTGR1, PTP4A2, PTPN13, PTPN23, PTPN6, PTPRJ, PTPRO, PTTG1IP, PWWP3B, QDPR, QSOX1, RAB10, RAB11A, RAB11B, RAB12, RAB13, RAB14, RAB15, RAB17, RAB19, RAB1A, RAB1B, RAB21, RAB22A, RAB25, RAB27A, RAB27B, RAB29, RAB2A, RAB30
22. RAB33B, RAB34, RAB35, RAB37, RAB39A, RAB39B, RAB3A, RAB3B, RAB3C, RAB3D, RAB3GAP1, RAB43, RAB4A, RAB4B, RAB5A, RAB5B, RAB5C, RAB7A, RAB8A, RAB8B, RAC1, RAC2, RAC3, RACK1, RALA, RALB, RAN, RAP1A, RAP1B, RAP1BL, RAP1GDS1, RAP2B, RAP2C, RAPGEF3, RARS1, RASAL1, RBL2, RBM19, RBM25, RBM3, RBM6, RBP4, RBP5, RC3H1, RDX, RENBP, RFC1, RGS16, RGS3, RHCG
23. RHEB, RHOA, RHOB, RHOC, RHOF, RHOG, RIDA, RIOK3, RIPOR1, RNASE2, RNF11, RNF213, RNH1, RNPEP, ROBO2, RP2, RPN2, RPS11, RPS18, RPS27, RPS27A, RRAS, RRAS2, RREB1, RTEL1, RUSC2, RYR1, S100A10, S100A11, S100A14, S100A16, S100A4, S100A6, S100A8, S100A9, S100P, S100PBP, SAG, SAMM50, SARG, SASS6, SAT2, SATB1, SCARB2, SCEL, SCIN, SCN10A, SCN11A, SCPEP1, SCRN2
24. SDC1, SDCBP, SDCBP2, SEC13, SEC31A, SECTM1, SELENBP1, SEMG1, SEMG2, SERINC2, SERINC5, SERPINA1, SERPINA3, SERPINA4, SERPINA5, SERPINA7, SERPINB1, SERPINB13, SERPINB3, SERPINB4, SERPINB6, SERPINF1, SERPING1, SFN, SFT2D2, SH3BGRL, SH3BGRL3, SH3BP4, SHMT1, SHMT2, SHROOM2, SI, SIAE, SIRPA, SLC12A1, SLC12A2, SLC12A3, SLC12A9, SLC13A2, SLC13A3, SLC15A2, SLC1A1, SLC22A11, SLC22A12, SLC22A13, SLC22A16, SLC22A2, SLC22A5, SLC22A6, SLC22A8
25. SLC23A1, SLC25A1, SLC25A3, SLC26A11, SLC26A4, SLC27A2, SLC2A5, SLC35F6, SLC36A2, SLC39A5, SLC3A1, SLC3A2, SLC44A1, SLC44A2, SLC44A4, SLC46A3, SLC4A1, SLC4A4, SLC5A1, SLC5A10, SLC5A12, SLC5A2, SLC5A8, SLC5A9, SLC6A13, SLC6A19, SLC9A3, SLCO4C1, SLIT2, SLK, SMC2, SMIM22, SMIM24, SMO, SMPDL3B, SMURF1, SNAP23, SNCG, SNF8, SNRPD1, SNX12, SNX18, SNX3, SNX9, SOD1, SORD, SORL1, SPAG5, SPAG9, SPAST
26. SPATA31H1, SPEF2, SPEN, SPON2, SPR, SPRR3, SPRY1, SPTBN1, SQSTM1, SRC, SREK1, SRI, ST13, STAM2, STAMBP, STEAP4, STIP1, STK11, STK24, STK25, STK26, STOM, STRIP1, STX3, STXBP1, STXBP2, STXBP4, SUCLA2, SUCNR1, SUSD2, SYNE1, SYPL1, SYTL1, SYTL2, TAGLN2, TAOK1, TASOR2, TAX1BP3, TBC1D10A, TBC1D21, TCP1, TECTA, TEKT3, TEKTL1, TF, TGFBR3, TGM2, TGM4, THADA, THBS1
27. THNSL1, THY1, TIAM2, TIGD4, TKFC, TKT, TLN1, TM7SF3, TMBIM1, TMEM192, TMEM256, TMEM30A, TMEM38A, TMEM52B, TMEM59, TMEM63A, TMPRSS11D, TMPRSS2, TNNI2, TOGARAM1, TOLLIP, TOM1, TOM1L2, TPBG, TPI1, TPP1, TPRN, TREH, TRIM32, TRIM69, TRIO, TRIP10, TRMT10A, TSC2, TSG101, TSPAN1, TSPAN3, TSPAN6, TSPO, TTC39A, TTN, TTYH3, TUBA1A, TUBA1B, TUBA1C, TUBA3C, TUBA3D, TUBA3E, TUBA4A, TUBA8
28. TUBB, TUBB1, TUBB2A, TUBB3, TUBB4A, TUBB6, TUBB8, TUT4, TXN, TXNDC17, TXNDC8, TYW5, UACA, UBA1, UBA52, UBAC1, UBB, UBE2G1, UBE2N, UBL3, UBR2, UBXN6, UEVLD, UFC1, UGDH, UGP2, ULK3, UMOD, UPB1, UPK1A, UPK1B, UPK2, UPK3A, USP1, USP39, USP7, UTP20, UTRN, VAMP2, VAMP3, VAMP7, VAMP8, VASN, VASP, VAT1, VCL, VCP, VDAC1, VDAC3, VIL1
29. VMO1, VPS13C, VPS13D, VPS25, VPS28, VPS35, VPS36, VPS37B, VPS37C, VPS37D, VPS4A, VPS4B, VPS50, VSX2, VTA1, VTN, VWA3B, VWF, WASL, WDR1, WDR48, WIZ, WNT10B, WNT5B, XPNPEP2, XRCC5, YES1, YWHAB, YWHAE, YWHAG, YWHAH, YWHAQ, YWHAZ, ZBTB49, ZDHHC1, ZFPM1, ZG16B, ZGRF1, ZMPSTE24, ZNF114, ZNF169, ZNF254, ZNF28, ZNF33A, ZNF486, ZNF518A, ZNF624, ZNHIT6

Category: Urine